Left side:
- pentanoyl-CoA [pentanoyl-CoA(4−)]: CHEBI:57389; formula C26H40N7O17P3S, charge -4; SMILES CCCCC(=O)SCCNC(=O)CCNC(=O)[C@H](O)C(C)(C)COP(=O)([O-])OP(=O)([O-])OC[C@H]1O[C@@H](n2cnc3c(N)ncnc32)[C@H](O)[C@@H]1OP(=O)([O-])[O-]
- L-seryl-[protein]: GENERIC:9863; reactive part L-serine residue (CHEBI:29999)
Right side:
- O-pentanoyl-L-seryl-[protein]: GENERIC:17462; reactive part O-pentanoyl-L-serine residue (CHEBI:177288)
- CoA [coenzyme A(4−)]: CHEBI:57287; formula C21H32N7O16P3S, charge -4; SMILES CC(C)(COP(=O)([O-])OP(=O)([O-])OC[C@H]1O[C@@H](n2cnc3c(N)ncnc32)[C@H](O)[C@@H]1OP(=O)([O-])[O-])[C@@H](O)C(=O)NCCC(=O)NCCS
Reaction SMILES (left to right): CCCCC(=O)SCCNC(=O)CCNC(=O)[C@H](O)C(C)(C)COP(=O)([O-])OP(=O)([O-])OC[C@H]1O[C@@H](N2C=NC3=C2N=CN=C3N)[C@H](O)[C@@H]1OP(=O)([O-])[O-].*N[C@@H](CO)C(*)=O>>*N[C@@H](COC(=O)CCCC)C(*)=O.CC(C)(COP(=O)([O-])OP(=O)([O-])OC[C@H]1O[C@@H](N2C=NC3=C2N=CN=C3N)[C@H](O)[C@@H]1OP(=O)([O-])[O-])[C@@H](O)C(=O)NCCC(=O)NCCS
Status: approved, chemically balanced.

Enzymes curated in Swiss-Prot (4 proteins, 4 organisms):
- Homo sapiens (Human): MBOAT4, Membrane-bound ghrelin O-acyltransferase MBOAT4 (Q96T53; physiological direction left-to-right; experimental; PMID:18443287)
- Danio rerio (Zebrafish) (Brachydanio rerio): mboat4, Membrane-bound ghrelin O-acyltransferase mboat4 (B1Q006; physiological direction left-to-right; by similarity)
- Mus musculus (Mouse): Mboat4, Membrane-bound ghrelin O-acyltransferase MBOAT4 (P0C7A3; physiological direction left-to-right; by similarity)
- Rattus norvegicus (Rat): Mboat4, Membrane-bound ghrelin O-acyltransferase MBOAT4 (B1Q005; physiological direction left-to-right; by similarity)

Literature: PMID:18443287

These participants make up RHEA:68280: pentanoyl-CoA + L-seryl-[protein] = O-pentanoyl-L-seryl-[protein] + CoA
Gene Ontology function: GO:0016412 serine O-acyltransferase activity
Specific form of: L-seryl-[protein] + a fatty acyl-CoA = O-fatty acyl-L-seryl-[protein] + CoA (RHEA:68272)
